# SAH_riboswitch regulon

Organism: Ralstonia eutropha JMP134
Source: RegPrecise 3
Regulator type: RNA regulatory element
Size: 3 genes in 1 operons
Method: comparative genomics reconstruction; positions are relative to the first gene's start codon

Regulated operons:
Operon ahcY-PF04020-metF
  Element: ACTCCGAGGAGCGTT... at -202 (score 61.1)
  ahcY (Reut_A0213): Adenosylhomocysteinase (EC 3.3.1.1)
  PF04020 (Reut_A0214): Predicted membrane protein
  metF (Reut_A0215): 5,10-methylenetetrahydrofolate reductase (EC 1.5.1.20)

Biological process: Methionine metabolism
Effector: S-adenosylhomocysteine
Regulator family: RF01057
Regulog: SAH_riboswitch - Ralstonia
